KRT72: pathway-derived functional interactions
Reactome functional interaction network. Organism: Homo sapiens.

KRT72 is functionally linked, without direction, to [same complex, shared input] KRT10, KRT12, KRT13, KRT14, KRT15, KRT16, KRT17, KRT18, KRT19, KRT20, KRT23, KRT24, KRT25, KRT26, KRT27, KRT28, KRT31, KRT32, KRT33A, KRT33B, KRT34, KRT35, KRT36, KRT37, KRT38, KRT39, KRT40, KRT9.